Compound: Calcium sulfate hemihydrate
KEGG compound C17258

## Properties
- Formula: (CaSO4)2. H2O
- Exact mass: 289.8392
- Mol weight: 290.2965

## Cross-references
- CAS: 10034-76-1
- PubChem: 96023665
- ChEBI: 32584
- NIKKAJI: J2.806.255I
